A drug

[Properties]
Formula: (C14H9F3NO2)3. Al
Exact mass: 867.1572
Mol weight: 867.64

[Efficacy]
Analgesic, Anti-inflammatory, Antipyretic, COX inhibitor

[Targets]
PTGS1 (COX1)
PTGS2 (COX2)

[Pathways of the targets]
Arachidonic acid metabolism (hsa00590)

[Class]
Anti-inflammatory
DG01504  Nonsteroidal anti-inflammatory drug (NSAID)
DG01911  Anti-inflammatory drug, fenamic acid derivatives

The drug described above: Flufenamate aluminum (JAN)
KEGG drug D03254
Also called: Flufenamic acid aluminum; Opyrin (TN)

[Classification]
Anatomical Therapeutic Chemical (ATC) classification > M MUSCULO-SKELETAL SYSTEM > M01 ANTIINFLAMMATORY AND ANTIRHEUMATIC PRODUCTS > M01A ANTIINFLAMMATORY AND ANTIRHEUMATIC PRODUCTS, NON-STEROIDS > M01AG Fenamates > M01AG03 Flufenamic acid
Drug groups > Anti-inflammatory > DG01504  Nonsteroidal anti-inflammatory drug (NSAID) > DG01911  Anti-inflammatory drug, fenamic acid derivatives > DG00757  Flufenamic acid
Drug classes > Anti-inflammatory > DG01504  Nonsteroidal anti-inflammatory drug (NSAID)
Target-based classification of drugs > Enzymes > Oxidoreductases (EC1) > Prostaglandin synthase > PTGS1 (COX1)
Target-based classification of drugs > Enzymes > Oxidoreductases (EC1) > Prostaglandin synthase > PTGS2 (COX2)

[Comment]
Aniline derivative, Fenamic acid derivative
ATC code: M01AG03
Chemical structure group: DG00757
Product (DG00757): D01823<JP>

[Cross-references]
CAS: 16449-54-0
PubChem: 17397407
LigandBox: D03254
J-GLOBAL: J60.106C
